MNXR197480: cyanidin 3-O-glucoside 5-O-glucosyltransferase (feruloyl-glucose)

Reaction: Cyanidin 3-O-glucoside + 1-O-[(E)-feruloyl]-beta-D-glucose = Cyanin + H(+) + (E)-ferulate
Mass and charge balanced.
Compounds:
- Cyanidin 3-O-glucoside (MNXM1371016; seedM:cpd05511), C21H20O11, charge 0, SMILES O=C1C=C(O)C=C2OC(C3=CC=C(O)C(O)=C3)=C(O[C@@H]3O[C@H](CO)[C@@H](O)[C@H](O)[C@H]3O)C=C12
- 1-O-[(E)-feruloyl]-beta-D-glucose (MNXM13920; chebi:81321), C16H20O9, charge 0, SMILES COC1=CC(/C=C/C(=O)O[C@@H]2O[C@H](CO)[C@@H](O)[C@H](O)[C@H]2O)=CC=C1O
- Cyanin (MNXM1371152; seedM:cpd05546), C27H30O16, charge 0, SMILES O=C1C=C2OC(C3=CC=C(O)C(O)=C3)=C(O[C@@H]3O[C@H](CO)[C@@H](O)[C@H](O)[C@H]3O)C=C2C(O[C@@H]2O[C@H](CO)[C@@H](O)[C@H](O)[C@H]2O)=C1
- H(+) (MNXM1; mnx:PROTON), H, charge 1, SMILES [H+]
- (E)-ferulate (MNXM573; chebi:29749), C10H9O4, charge -1, SMILES COC1=CC(/C=C/C(=O)[O-])=CC=C1O

The same reaction in each source database:
- ModelSEED rxn44405 (cyanidin 3-O-glucoside 5-O-glucosyltransferase (feruloyl-glucose)): Cyanidin 3-O-glucoside + 1-Feruloyl-D-glucose = H+ + Ferulate + cyanidin-3,5-diglucoside
